Schematic depicting the role of the C/EBP-Beta-lcn2 signaling pathway in MA-induced microglial apoptosis
Role of C/EBP-β in Methamphetamine-Mediated Microglial Apoptosis. Xuebing Chen, et al. Front Cell Neurosci. 2019;13:366. PMC6712175, F10

A schematic depicting the role of the C/EBP-β-lcn2 signaling pathway in MA-induced microglial apoptosis. A schematic depicting the role of the C/EBP-β/lcn2 signaling pathway in MA-induced microglial apoptosis via a mitochondrial-dependent apoptosis pathway. Briefly, C/EBP-β expression is induced after MA exposure, which upregulates the expression level of lcn2 by transactivating its promoter. Then, lcn2 triggers apoptosis through the mitochondrial pathway.

Candidate Homo sapiens genes, from OCR of the figure and alias matching: CEBPB, BCL2, BAX, LCN2
